MNXR160341: Delta 5 desaturase (16:1(9Z)/20:4(5z,8Z,11Z,14Z))(PC sn-2)

Reaction: Phosphatidylcholine(16:1(9Z)/20:3(8Z,11Z,14Z)) + 2 Ferrocytochrome b5 + O2 = Phosphatidylcholine(16:1(9Z)/20:4(5Z,8Z,11Z,14Z)) + 2 Ferricytochrome b5 + 2 H2O
Not balanced or not checked.
Compounds:
- Phosphatidylcholine(16:1(9Z)/20:3(8Z,11Z,14Z)) (MNXM1093742; biggM:pc1619Z203n6)
- Ferrocytochrome b5 (MNXM726614; biggM:focytb5)
- O2 (MNXM735438; chebi:15379), O2, charge 0, SMILES O=O
- Phosphatidylcholine(16:1(9Z)/20:4(5Z,8Z,11Z,14Z)) (MNXM1093743; biggM:pc1619Z204n6)
- Ferricytochrome b5 (MNXM726596; biggM:ficytb5)
- H2O (WATER; mnx:WATER), H2O, charge 0, SMILES [H]O[H]

The same reaction in each source database:
- BiGG PCD5DS_HDE_ARA_sn2_c (Delta 5 desaturase (16:1(9Z)/20:4(5z,8Z,11Z,14Z))(PC sn-2)): 2 H2O H2O + 2 Ferricytochrome b5 + Phosphatidylcholine(16:1(9Z)/20:4(5Z,8Z,11Z,14Z)) = 2 H+ + O2 O2 + 2 Ferrocytochrome b5 + Phosphatidylcholine(16:1(9Z)/20:3(8Z,11Z,14Z))
